# Catecholamine metabolism
Organism: Homo sapiens
Source: UniProt keyword, keyword

Members (8):
1. AOC2, COMT, MAOA, SULT1A1, SULT1A2, SULT1A3, SULT1A4, TOMT